Module M17: barrier septum assembly
Corynebacterium glutamicum ATCC 13032, Abasy Atlas

Enriched processes: barrier septum assembly (GO:0000917, q = 2.6e-03); regulation of transcription, DNA-templated (GO:0006355, q = 1.6e-02); FtsZ-dependent cytokinesis (GO:0043093, q = 2.6e-03)
Method: natural decomposition of the regulatory network into locally independent modules

Genes:
- WhcD-WhiA
- cg0802: biotin carboxylase and biotin carboxyl carrier protein
- cg0957: fatty acid synthase
- cg2363: hypothetical protein
- cg2737
- cg2743: fatty acid synthase
- dtsR1: acetyl/propionyl-COA carboxylase subunit beta
- ftsR: hypothetical protein
- ftsZ: cell division protein FtsZ
- whcD: hypothetical protein
- whiA: hypothetical protein
